AP1G1 (Homo sapiens): relations recorded in Comparative Toxicogenomics Database
Pathway Commons computed the links between genes from records about chemicals. Many just mean that two genes share a chemical or a treatment in the cited papers.

AP1G1 has its expression controlled by FGF2 [PMID 37664457]; INS [PMID 28628672].
AP1G1 has its state changed by AQP7 [PMID 11972053, 32406909]; AQP9 [PMID 11972053, 19341753, 32406909]; AS3MT [PMID 28537708, 32406909]; CTSL [PMID 23968587, 32406909]; GSTO1 [PMID 16930657, 32406909]; PNP [PMID 12928150, 19248796, 32406909]; SLCO1B1 [PMID 16479312, 32406909].
AP1G1 is affected by 17beta-estradiol [PMID 14699072]; 3-isobutyl-1-methyl-7H-xanthine [PMID 28628672]; 4,4'-sulfonyldiphenol [PMID 34186270]; Bisphenol B [PMID 34186270]; CGP 52608 [PMID 28238834]; Resveratrol [PMID 23557933]; Zinc deficiency [PMID 18593933]; acrolein [PMID 32699268]; all-trans-retinoic acid [PMID 23724009]; alpha-pinene [PMID 32699268]; arsenite(3-) [PMID 32406909]; benzo[a]pyrene [PMID 27901495]; benzo[a]pyrene diol epoxide I [PMID 19150397, 26238291]; bisphenol F [PMID 28628672, 34186270]; calcitriol [PMID 14996990]; copper(II) sulfate [PMID 19549813]; dexamethasone [PMID 28628672]; gallic acid [PMID 34408198]; indometacin [PMID 28628672]; ivermectin [PMID 32959892]; leflunomide [PMID 28988120]; methoxyacetic acid [PMID 15103026]; methyl methanesulfonate [PMID 23649840]; ozone [PMID 32699268]; paracetamol [PMID 21420995].
AP1G1 is affected by perfluorooctanoic acid [PMID 26879310]; promegestone [PMID 15103026]; raloxifene hydrochloride [PMID 14699072]; tamoxifen [PMID 14699072]; valproic acid [PMID 25979313]; volatile organic compound [PMID 32699268].
AP1G1 is in a complex with G3BP1; RORA.